Curated chemical-gene interactions, Comparative Toxicogenomics Database
Organism: Boaedon fuliginosus

The compound results in increased activity of protein:
- CYP1A (PMID 16519311)

Compound: 3,4,5,3',4'-pentachlorobiphenyl (MeSH C023035)
